Reaction: 1D-myo-inositol 1,4-bisphosphate (MNXM1103941) + Diacylglycerol (homo sapiens, C16:0, C16:0) (MNXM145894) = 1-Phosphatidyl-1D-myo-inositol 4-phosphate (homo sapiens, C16:0, C16:0) (MNXM146433) + H2O (WATER)
Not balanced or not checked.

The same reaction in each source database:
- BiGG: H+ + 1D-myo-Inositol 1,4-bisphosphate + Diacylglycerol (homo sapiens, C16:0, C16:0) = H2O H2O + 1-Phosphatidyl-1D-myo-inositol 4-phosphate (homo sapiens, C16:0, C16:0)

Names: Phosphatidylinositol 4-phosphate phospholipase C (C16:0,C16:0)

Source identifiers: BiGG PI4PLC_16_0_16_0
MetaNetX MNXR102791
